Caption: Biosynthetic pathway of β-carotene and branched pathway along with gene-coding enzymes involved in β-carotene metabolism of Blakeslea trispora. Dashed arrows indicate multiple-step catalytic conversion while black arrows indicate one-step conversion
Paper: Genetic and Environmental Factors Influencing the Production of Select Fungal Colorants: Challenges and Opportunities in Industrial Applications. Lan Lin, et al. J Fungi (Basel). 2023 May;9(5). PMC10219082, F1
Pathway figure: Biosynthetic pathway of Beta-carotene and branched pathway along with gene-coding enzymes involved in Beta-carotene metabolism of Blakeslea trispora
